# Ribonucleoside-diphosphate reductase RR1 complex, RRM2B variant
Organism: Homo sapiens
Complex Portal accession: CPX-369
Also called: Ribonucleotide diphosphate reductase RR1 complex; Class I ribonucleotide reductase complex; RNR complex; p53-inducible ribonucleotide reductase complex; Class I RR complex

Catalyzes the reduction of ribonucleotides to the corresponding deoxyribonucleotides, an essential step in the de novo synthesis of monomeric precursors for DNA replication and repair, while reducing either glutaredoxin (P35754/Q9NS18) or thioredoxin (P10599). The RRM1 subunit binds 2 Mg2+ ions and RRM2B contains a ferric iron-tyrosyl free radical center. The enzyme is allosterically regulated, stimulated by ATP and inhibited by dATP binding to the activity site on the RRM1 subunit. Plays a pivotal role in cell survival by supplying nucleotides in a p53-dependent manner for mitochondrial DNA synthesis and to the DNA repair machinery in cells arrested at G0/G1 or G2/M.

Properties: Most likely heterotetramer composed of two homodimers (2:2). At physiological dATP concentrations, RRM1 forms inactive hexamers. The RRM2 dimer has higher catalytic activity and iron binding capacity than the RRM2B dimer.

Gene Ontology: ribonucleoside-diphosphate reductase complex (GO:0005971); ribonucleoside diphosphate metabolic process (GO:0009185); positive regulation of G2/M transition of mitotic cell cycle (GO:0010971); DNA repair (GO:0006281); DNA synthesis involved in DNA repair (GO:0000731); cytosol (GO:0005829); magnesium ion binding (GO:0000287); ferric iron binding (GO:0008199); ribonucleoside-diphosphate reductase activity, thioredoxin disulfide as acceptor (GO:0004748); ATP binding (GO:0005524); positive regulation of G0 to G1 transition (GO:0070318); ribonucleoside-diphosphate reductase, glutaredoxin disulfide as acceptor (GO:0036175); mitochondrial DNA replication (GO:0006264); 2'-deoxyribonucleotide biosynthetic process (GO:0009265)

Components:
- magnesium(2+) (CHEBI:18420), 4 copies
- iron(3+) (CHEBI:29034), 4 copies
- RRM1 (Ribonucleoside-diphosphate reductase large subunit, UniProt P23921)
- RRM2B (Ribonucleoside-diphosphate reductase subunit M2 B, UniProt Q7LG56)

Antagonists: dATP (CHEBI:16284)
Disease: Up-regulated in many cancers [EFO:0000311]; Mitochondrial DNA depletion syndrome (MDS) [MONDO:0018158]: a clinically heterogeneous group of mitochondrial disorders characterized by a reduction of the mtDNA copy number in affected tissues without mutations or rearrangements in the mtDNA. MDS is phenotypically heterogeneous, manifesting either as a hepatocerebral form, a myopathic form, a benign 'later-onset' myopathic form or a cardiomyopathic form.; Progressive external ophthalmoplegia (PEO) [EFO:0002509]: Progressive external ophthalmoplegia is a condition characterized by weakness of the eye muscles. The condition typically appears in adults between ages 18 and 40. The most common signs and symptoms of progressive external ophthalmoplegia are drooping eyelids (ptosis), which can affect one or both eyelids, and weakness or paralysis of the muscles that move the eye (ophthalmoplegia). Affected individuals may also have general weakness of the skeletal muscles (myopathy), particularly in the neck, arms, or legs. The weakness may be especially noticeable during exercise (exercise intolerance). Muscle weakness may also cause difficulty swallowing (dysphagia).
EC: 1.17.4.1
Rhea reactions: RHEA:23252
Reactome: R-HSA-111795
PDB structures: 2WGH, 3HNC, 3HND, 3HNF, 4X3V, 2UW2, 3OLJ, 3VPM, 3VPN, 3VPO
ChEMBL targets: CHEMBL3301398
Evidence: biological system reconstruction evidence based on paralogy evidence used in manual assertion (ECO:0005546)
References: PMID 24600515, PMID 18997010